Pathway figure: Developmental Exposure to Estrogen Alters Differentiation and Epigenetic Programming in a Human Fetal Prostate Xenograft Model
Paper: Developmental Exposure to Estrogen Alters Differentiation and Epigenetic Programming in a Human Fetal Prostate Xenograft Model. Camelia M. Saffarini, et al. PLoS One. 2015;10(3):e0122290. PMC4370592, F6
Text mining of the figure suggests these Homo sapiens genes: CASP9, NKX3-1, BAD, PTEN, CDKN1A

Caption: PCR array results from 200-day human xenografts given both an initial and secondary treatment of estrogen demonstrate changes that coincide with the PI3K-Akt signaling pathway, depicting the stage of hyperplasia. This is a transitional stage from normal prostate epithelium to the formation of prostatic intraepithelial neoplasia (PIN) lesions. There is a reduction in the gene expression of the critical tumor suppressor, PTEN (−1.29) and NKX3.1 (−2.04, non-significant), and an increase in PKB/Akt that inhibits, via phosphorylation (+P), expression of both CASP9 (−6.54) and CDKN1A (−1.45; also referred to as p21). This results in the inhibition of apoptosis, concurrent with an increase in cell cycle progression. Genes circled in red are down-regulated, while those circled in green are up-regulated. Analysis was performed (n = 4, age of human fetal prostate prior to implantation was 16–21.5 weeks gestation) using a LIMMA statistical test, with the circled genes found to be significant (p<0.05).
